Variant: NFASC mutation
KEGG variant 23114v1, Homo sapiens
Type: Loss of function
Gene: NFASC  neurofascin isoform 8 precursor

Variations:
- mutations; OmimVar: 609145

Networks:
- IgSF CAM signaling (nt06546)

Diseases:
- Syndromic neurodevelopmental disorder (H02459)

References:
- Smigiel R et al. Homozygous mutation in the Neurofascin gene affecting the glial isoform of Neurofascin causes severe neurodevelopment disorder with hypotonia, amimia and  areflexia. Hum Mol Genet 27:3669-3674 (2018) doi:10.1093/hmg/ddy277
- Monfrini E et al. Neurofascin (NFASC) gene mutation causes autosomal recessive ataxia with demyelinating neuropathy. Parkinsonism Relat Disord 63:66-72 (2019) doi:10.1016/j.parkreldis.2019.02.045
